# Estrogen receptor beta (gene ESR2, UniProt Q92731, HMDBP00450, locus 14q23.2); also called ER-beta, Nuclear receptor subfamily 3 group A member 2

Organism: Homo sapiens
Type: enzyme
Location: Nucleus
General function: Involved in sequence-specific DNA binding transcription factor activity
Specific function: Nuclear hormone receptor. Binds estrogens with an affinity similar to that of ESR1, and activates expression of reporter genes containing estrogen response elements (ERE) in an estrogen-dependent manner. Isoform beta-cx lacks ligand binding ability and has no or only very low ere binding activity resulting in the loss of ligand-dependent transactivation ability. DNA- binding by ESR1 and ESR2 is rapidly lost at 37 degrees Celsius in the absence of ligand while in the presence of 17 beta-estradiol and 4-hydroxy-tamoxifen loss in DNA-binding at elevated temperature is more gradual
Domains: ERbeta_N (PF12497), Hormone_recep (PF00104), zf-C4 (PF00105)

## Associated metabolites
Estradiol (PMID 17464340, 2011412); Diethylstilbestrol (PMID 19101832, 15123288); Raloxifene (PMID 10418979, 11500849, 11810032, 11861516, 12097269, 11752352); N-Desmethyltamoxifen (PMID 11752352, 16010412, 16326830, 16822624, 17158759, 17404078, 2011412, 20827267); Trilostane (PMID 17109615, 12209583, 16806905); Estramustine (PMID 14755680); Genistein (PMID 17139284, 17016423, 10592235); Estriol (PMID 16199482)

## Gene Ontology
Component: nucleus; organelle; membrane-bounded organelle; intracellular membrane-bounded organelle
Function: cation binding; receptor activity; sequence-specific dna binding; ligand-dependent nuclear receptor activity; steroid hormone receptor activity; sequence-specific dna binding transcription factor activity; dna binding; ion binding; metal ion binding; binding; transition metal ion binding; zinc ion binding; molecular transducer activity; nucleic acid binding; signal transducer activity
Process: regulation of transcription, dna-dependent; biological regulation; regulation of biological process; regulation of metabolic process; regulation of macromolecule metabolic process; regulation of gene expression; regulation of transcription

## References
PMID 14702039, PMID 15489334, PMID 9267036, PMID 15199063, PMID 9473491, PMID 9636657, PMID 9685228, PMID 9671811, PMID 16938840, PMID 10964723, PMID 8769313, PMID 9325313, PMID 10681503, PMID 11113208, PMID 11579095, PMID 12415108, PMID 15047147, PMID 14759258